ChREBP activates metabolic gene expression

Organism: Homo sapiens
Source: Reactome R-HSA-163765; GO: positive regulation of metabolic process (GO:0009893)

Parent pathway: Integration of energy metabolism

ChREBP (Carbohydrate Response Element Binding Protein) is a large multidomain protein containing a nuclear localization signal near its amino terminus, polyproline domains, a basic helix-loop-helix-leucine zipper domain, and a leucine-zipper-like domain (Uyeda et al., 2002). Its dephosphorylation in response to molecular signals associated with the well-fed state allows it to enter the nucleus, interact with MLX protein, and bind to ChRE DNA sequence motifs near Acetyl-CoA carboxylase, Fatty acid synthase, and Pyruvate kinase (L isoform) genes (Ishi et al.2004). This sequence of events is outlined schematically in the picture below (adapted from Kawaguchi et al. (2001) - copyright (2001) National Academy of Sciences, U.S.A.).
PMID: 11698644, 15118080, 15664996, 15496471, 12110366

Steps in order:

1. Formation of ChREBP:MLX heterodimer
Dephosphorylation of ChREBP protein enables it to enter the nucleus, where it binds MLX protein to form a heterodimer that acts as a transcription factor to enable the expression of genes like PKLR, ACLY, FASN, ACACA, ACACB, and AGPAT associated with metabolism in the well-fed state (Ma et al. 2005).
Inputs: MLX + MLXIPL
Outputs: MLXIPL:MLX
Location: nucleoplasm
Catalysed by: MLX, DNA-binding transcription factor activity
Where:
  MLXIPL:MLX = complex of MLX, MLXIPL
PMID: 15664996
Follows, from another pathway: Dephosphorylation of pChREBP (Ser 556) by PP2A (in PP2A-mediated dephosphorylation of key metabolic factors); Dephosphorylation of pChREBP (Thr 666) by PP2A (in PP2A-mediated dephosphorylation of key metabolic factors)
Leads to: step 4, step 10, step 2, step 6, step 8, step 12

2. MLXIPL:MLX binds FASN gene promoter
As part of the physiological response to high dietary carbohydrate intake, two copies of the MLXIPL:MLX (ChREBP:MLX) complex bind to the carbohydrate response element (ChoRE) in the promoter of the FASN (Fatty acid synthase) gene (Ma et al. 2006, 2006, 2007; Stoeckman et al. 2004).
Inputs: 2 MLXIPL:MLX + FASN gene
Outputs: MLXIPL:MLX:FASN gene
Location: nucleoplasm
Catalysed by: MLXIPL:MLX, DNA-binding transcription activator activity, RNA polymerase II-specific
Where:
  MLXIPL:MLX:FASN gene = complex of 2 MLXIPL:MLX, FASN gene
PMID: 16885160, 15664996, 17148476
Leads to: step 3

3. Transcriptional activation of FASN monomer gene by ChREBP:MLX
The ACLY (ATP citrate synthase) gene, activated by binding of MLXIPL:MLX (ChREBP:MLX) to its promoter region, is transcribed and the resulting mRNA is translated to yield ACLY protein (Ma et al. 2005, 2006, 2007).
Inputs: FASN gene [nucleoplasm]
Outputs: FASN {O-phosphopantetheine-L-serine at 2156} [cytosol]
Activators (+): MLXIPL:MLX:FASN gene [nucleoplasm]
PMID: 16885160, 15664996, 17148476
Leads on, in another pathway, to: Phosphopantetheine conjugation of the ACP domain of FAS (in Vitamin B5 (pantothenate) metabolism); Formation of fatty acid synthase (FAS) dimer (in Fatty acyl-CoA biosynthesis)

4. MLXIPL:MLX binds PKLR gene promoter
As part of the physiological response to high dietary carbohydrate intake, two copies of the MLXIPL:MLX (ChREBP:MLX) complex bind to the carbohydrate response element (ChoRE) in the promoter of the PKLR (pyruvate kinase) gene (Ma et al. 2005, 2006, 2007; Stoeckman et al. 2004).
Inputs: PKLR gene + 2 MLXIPL:MLX
Outputs: MLXIPL:MLX:PKLR gene
Location: nucleoplasm
Catalysed by: MLXIPL:MLX, DNA-binding transcription activator activity, RNA polymerase II-specific
Where:
  MLXIPL:MLX:PKLR gene = complex of PKLR gene, 2 MLXIPL:MLX
PMID: 16885160, 14742444, 15664996, 17148476
Leads to: step 5

5. Transcriptional activation of PKLR gene by ChREBP:MLX
The PKLR (pyruvate kinase) gene, activated by binding of MLXIPL:MLX (ChREBP:MLX) to its promoter region, is transcribed and the resulting mRNA is translated to yield PKLR protein (Ma et al. 2005, 2006, 2007). Additional regulatory effects of polyunsaturated fatty acids on PKLR gene expression suggested by studies of animal models (Dentin et al. 2005; Xu et al. 2006) have not been annotated here.
Inputs: PKLR gene [nucleoplasm]
Outputs: PKLR-1 [cytosol]
Activators (+): MLXIPL:MLX:PKLR gene [nucleoplasm]
PMID: 16885160, 16184193, 15664996, 16644726, 17148476
Leads on, in another pathway, to: Pyruvate kinase dephosphorylates PEP to PYR (in Glycolysis)

6. MLXIPL:MLX binds ACLY gene promoter
As part of the physiological response to high dietary carbohydrate intake, two copies of the MLXIPL:MLX (ChREBP:MLX) complex bind to the carbohydrate response element (ChoRE) in the promoter of the ACLY (ATP citrate synthase) gene (Ma et al. 2005, 2006, 2007; Stoeckman et al. 2004).
Inputs: 2 MLXIPL:MLX + ACLY gene
Outputs: MLXIPL:MLX:ACLY gene
Location: nucleoplasm
Catalysed by: MLXIPL:MLX, DNA-binding transcription activator activity, RNA polymerase II-specific
Where:
  MLXIPL:MLX:ACLY gene = complex of 2 MLXIPL:MLX, ACLY gene
PMID: 16885160, 15664996, 17148476
Leads to: step 7

7. Transcriptional activation of Citrate lyase monomer gene by ChREBP:MLX
The ACLY (ATP citrate synthase) gene, activated by binding of MLXIPL:MLX (ChREBP:MLX) to its promoter region, is transcribed and the resulting mRNA is translated to yield ACLY protein (Ma et al. 2005, 2006, 2007).
Inputs: ACLY gene [nucleoplasm]
Outputs: ACLY tetramer [cytosol]
Activators (+): MLXIPL:MLX:ACLY gene [nucleoplasm]
Where:
  ACLY tetramer = complex of 4 ACLY
PMID: 16885160, 15664996, 17148476
Leads on, in another pathway, to: ACLY tetramer transforms CIT to Ac-CoA (in Fatty acyl-CoA biosynthesis)

8. MLXIPL:MLX binds AGPAT1 gene promoter
As part of the physiological response to high dietary carbohydrate intake, two copies of the MLXIPL:MLX (ChREBP:MLX) complex bind to the carbohydrate response element (ChoRE) in the promoter of the AGPAT1 (1-acyl-sn-glycerol-3-phosphate acyltransferase alpha) gene (Ma et al. 2005, 2006, 2007; Stoeckman et al. 2004).
Inputs: AGPAT1 gene + 2 MLXIPL:MLX
Outputs: MLXIPL:MLX: AGPAT1 gene
Location: nucleoplasm
Catalysed by: MLXIPL:MLX, DNA-binding transcription activator activity, RNA polymerase II-specific
Where:
  MLXIPL:MLX: AGPAT1 gene = complex of AGPAT1 gene, 2 MLXIPL:MLX
PMID: 16885160, 15664996, 17148476
Leads to: step 9

9. Transcriptional activation of AGPAT1 by ChREBP:MLX
The AGPAT1 (1-acyl-sn-glycerol-3-phosphate acyltransferase alpha) gene, activated by binding of MLXIPL:MLX (ChREBP:MLX) to its promoter region, is transcribed and the resulting mRNA is translated to yield ACACB protein (Ma et al. 2005, 2006, 2007).
Inputs: AGPAT1 gene [nucleoplasm]
Outputs: AGPAT1 [endoplasmic reticulum membrane]
Activators (+): MLXIPL:MLX: AGPAT1 gene [nucleoplasm]
PMID: 16885160, 15664996, 17148476
Leads on, in another pathway, to: 1-acyl LPA is acylated to PA by AGPAT (LPAAT) (in Synthesis of PA)

10. MLXIPL:MLX binds ACACA gene promoter
As part of the physiological response to high dietary carbohydrate intake, two copies of the MLXIPL:MLX (ChREBP:MLX) complex bind to the carbohydrate response element (ChoRE) in the promoter of the ACACA (Acetyl-CoA carboxylase 1) gene (Ma et al. 2005, 2006, 2007; Stoeckman et al. 2004).
Inputs: ACACA gene + 2 MLXIPL:MLX
Outputs: MLXIPL:MLX:ACACA gene
Location: nucleoplasm
Catalysed by: MLXIPL:MLX, DNA-binding transcription activator activity, RNA polymerase II-specific
Where:
  MLXIPL:MLX:ACACA gene = complex of ACACA gene, 2 MLXIPL:MLX
PMID: 16885160, 15664996, 17148476
Leads to: step 11

11. Transcriptional activation of ACACA by ChREBP:MLX
The ACACA (Acetyl-CoA carboxylase 1) gene, activated by binding of MLXIPL:MLX (ChREBP:MLX) to its promoter region, is transcribed and the resulting mRNA is translated to yield ACACA protein (Ma et al. 2005, 2006, 2007).
Inputs: ACACA gene [nucleoplasm]
Outputs: ACACA [cytosol]
Activators (+): MLXIPL:MLX:ACACA gene [nucleoplasm]
PMID: 16885160, 15664996, 17148476
Leads on, in another pathway, to: Formation of Malonyl-CoA from Acetyl-CoA (in Carnitine shuttle); HLCS biotinylates ACACA:Mn2+ (in Biotin transport and metabolism); Formation of Malonyl-CoA from Acetyl-CoA (liver) (in Fatty acyl-CoA biosynthesis)

12. MLXIPL:MLX binds ACACB gene promoter
As part of the physiological response to high dietary carbohydrate intake, two copies of the MLXIPL:MLX (ChREBP:MLX) complex bind to the carbohydrate response element (ChoRE) in the promoter of the ACACB (Acetyl-CoA carboxylase 2) gene (Ma et al. 2005, 2006, 2007; Stoeckman et al. 2004).
Inputs: ACACB gene + 2 MLXIPL:MLX
Outputs: MLXIPL:MLX:ACACB gene
Location: nucleoplasm
Catalysed by: MLXIPL:MLX, DNA-binding transcription activator activity, RNA polymerase II-specific
Where:
  MLXIPL:MLX:ACACB gene = complex of ACACB gene, 2 MLXIPL:MLX
PMID: 16885160, 15664996, 17148476
Leads to: step 13

13. Transcriptional activation of ACACB by ChREBP:MLX
The ACACB (Acetyl-CoA carboxylase 2) gene, activated by binding of MLXIPL:MLX (ChREBP:MLX) to its promoter region, is transcribed and the resulting mRNA is translated to yield ACACB protein (Ma et al. 2005, 2006, 2007).
Inputs: ACACB gene [nucleoplasm]
Outputs: ACACB [cytosol]
Activators (+): MLXIPL:MLX:ACACB gene [nucleoplasm]
PMID: 16885160, 15664996, 17148476
Leads on, in another pathway, to: Btn-ACACB:2Mn2+ polymer carboxylates Ac-CoA to form Mal-CoA (in Carnitine shuttle); HLCS biotinylates ACACB (in Biotin transport and metabolism)

Participating genes (8): ACACA, ACACB, ACLY, AGPAT1, FASN, MLX, MLXIPL, PKLR